cdc14b (ZFIN:ZDB-GENE-040426-820)
GO-CAM causal activity model. Organism: Danio rerio.

Annotated activities:
- cdc14b acts causally upstream of or within cilium assembly [mutant phenotype: PMID 23027426]
Other statements:
- cdc14b (located in condensed chromosome) [direct assay: PMID 21177342]
- cdc14b (located in not centrosome) [direct assay: PMID 21177342]
- cdc14b (located in not ciliary basal body) [direct assay: PMID 21177342]
- cdc14b (located in nucleolus) [direct assay: PMID 21177342]
- cdc14b (located in spindle) [direct assay: PMID 21177342]